Pathway figure: Reelin Alleviates Mesenchymal Stem Cell Senescence and Reduces Pathological Alpha-Synuclein Expression in an In Vitro Model of Parkinson’s Disease
Paper: Reelin Alleviates Mesenchymal Stem Cell Senescence and Reduces Pathological α-Synuclein Expression in an In Vitro Model of Parkinson’s Disease. Eunju Cho, et al. Genes (Basel). 2021 Jul;12(7):1066. PMC8308051, F3
Text mining of the figure suggests these Homo sapiens genes: CHAD, VWF, CD44, CD36, CD47

Caption: Illustration of extracellular matrix (ECM)-receptor interactions described in the Kyoto Encyclopedia of Genes and Genomes (KEGG) pathway. The KEGG pathway results generated using the DAVID program are shown above. Parkinson’s disease is associated with changes to ECM-related factors, including 10 selected down-regulated genes marked with red stars: CD36, ITGA5, LAMA5, ITGA8, COL6A3, COL6A2, ITGA1, DAG1, RELN, COL5A3.
